Reactions and enzymes of one metabolic pathway
1. L-quinate + NAD+ = 3-dehydroquinate + NADH + H+
   enzyme: hydroxycyclohexanecarboxylate dehydrogenase (EC 1.1.1.166); quinate/shikimate dehydrogenase (NAD+) (EC 1.1.1.24); shikimate dehydrogenase (NADP+) (EC 1.1.1.25) [Saccharomyces cerevisiae S288C ARO1; Escherichia coli K-12 aroE; Arabidopsis thaliana EMB3004; Bacillus subtilis subsp. subtilis str. 168 aroE]; quinate/shikimate dehydrogenase [NAD(P)+] (EC 1.1.1.282) [Escherichia coli K-12 ydiB]
   note: 3-Dehydroquinate was formerly called "5-Dehydroquinate" on old nomenclature system of numbering; natural substrates
   ids: KEGG R01872; MetaCyc QUINATE-5-DEHYDROGENASE-RXN_WOP,RXN-20483; SABIO-RK 12025,1936; BRENDA BR29276
2. L-quinate + NADP+ = 3-dehydroquinate + NADPH + H+
   enzyme: quinate/shikimate dehydrogenase (NAD+) (EC 1.1.1.24); shikimate dehydrogenase (NADP+) (EC 1.1.1.25) [Saccharomyces cerevisiae S288C ARO1; Escherichia coli K-12 aroE; Arabidopsis thaliana EMB3004; Bacillus subtilis subsp. subtilis str. 168 aroE]; quinate/shikimate dehydrogenase [NAD(P)+] (EC 1.1.1.282) [Escherichia coli K-12 ydiB]
   note: natural substrates
   ids: KEGG R06846; MetaCyc QUINATE-5-DEHYDROGENASE-RXN; SABIO-RK 6421; BRENDA BR48019
3. 3-dehydro-shikimate = 3,4-dihydroxybenzoate + H2O
   enzyme: 3-dehydroshikimate dehydratase (EC 4.2.1.118)
   note: natural substrates
   ids: KEGG R01627; MetaCyc DHSHIKIMATE-DEHYDRO-RXN; SABIO-RK 1768; BRENDA BR49127
4. 3-dehydroquinate = 3-dehydroshikimate + H2O
   enzyme: 3-dehydroquinate dehydratase (EC 4.2.1.10) [Saccharomyces cerevisiae S288C ARO1; Escherichia coli K-12 aroD; Arabidopsis thaliana EMB3004; Bacillus subtilis subsp. subtilis str. 168 aroD, yqhS]
   note: natural substrates
   ids: KEGG R03084; MetaCyc 3-DEHYDROQUINATE-DEHYDRATASE-RXN; SABIO-RK 2924; BRENDA BR401
Gene names in square brackets are Swiss-Prot proteins with that EC number.

Pathway: quinate degradation II (MetaCyc pathway; reactions matched in BKMS-react)